Estradiol 17-beta-dehydrogenase 12 (gene HSD17B12, UniProt Q53GQ0, HMDBP08861, locus 11p11.2); also called 17-beta-HSD 12, 17-beta-hydroxysteroid dehydrogenase 12, 3-ketoacyl-CoA reductase, KAR

Organism: Homo sapiens
EC: 1.1.1.330, 1.1.1.62
Location: Endoplasmic reticulum membrane; Multi-pass membrane protein
General function: Involved in oxidoreductase activity
Specific function: Catalyzes the transformation of estrone (E1) into estradiol (E2), suggesting a central role in estrogen formation. Its strong expression in ovary and mammary gland suggest that it may constitute the major enzyme responsible for the conversion of E1 to E2 in women. Also has 3-ketoacyl-CoA reductase activity, reducing both long chain 3-ketoacyl-CoAs and long chain fatty acyl-CoAs, suggesting a role in long fatty acid elongation.
Domains: adh_short (PF00106)

Reactions:
Estradiol + NAD(P)(+) = Estrone + NAD(P)H (experimental data)
(3R)-3-Hydroxyacyl-CoA+NADP = 3-Oxoacyl-CoA+NADPH+Hydrogen Ion (experimental data; R01779)
reaction R02352 (experimental data)
reaction R02353 (experimental data)
reaction R04681 (experimental data)
reaction R04682 (experimental data)
reaction R07759 (experimental data)
reaction R08945 (experimental data)
reaction R08980 (experimental data)

Associated metabolites:
NAD; Estradiol; Estrone; 3-Oxohexadecanoyl-CoA; 3-Oxooctanoyl-CoA; Acetoacetyl-CoA; NADP; NADPH; Hydrogen Ion; NADH; Estriol; 16b-Hydroxyestrone; 3-Oxooctadecanoyl-CoA; 3-hydroxyoctadecanoyl-CoA; 11beta,17beta-Dihydroxy-4-androsten-3-one; 11b-Hydroxyandrost-4-ene-3,17-dione

Pathways:
Biosynthesis of unsaturated fatty acids (map01040); estrogen biosynthesis; fatty acid biosynthesis (map00061); Fatty acid elongation (map00062); Steroid hormone biosynthesis (map00140)

Gene Ontology:
Biological process: long-chain fatty-acyl-CoA biosynthetic process; triglyceride biosynthetic process; fatty acid biosynthetic process; extracellular matrix organization; positive regulation of cell-substrate adhesion; small molecule metabolic process; estrogen biosynthetic process
Cellular component: extracellular matrix; endoplasmic reticulum membrane; integral to membrane
Function: binding; catalytic activity; oxidoreductase activity
Molecular function: heparin binding; nucleotide binding; estradiol 17-beta-dehydrogenase activity
Process: metabolic process; oxidation reduction

References:
PMID 14702039, PMID 15489334, PMID 12482854, PMID 16113833, PMID 16166196